MNXR156870: Exchange of LeuAsnAsp

Reaction: Leucyl-Asparaginyl-Aspartate (MNXM744764) [side 1] = Leucyl-Asparaginyl-Aspartate (MNXM744764) [side 2]
Mass and charge balanced. Transport between compartments.
Compounds:
- Leucyl-Asparaginyl-Aspartate (MNXM744764; biggM:leuasnasp), C14H23N4O7, charge -1, SMILES CC(C)C[C@@H](N)C(=O)N[C@@H](CC(N)=O)C(=O)N[C@H](CC(=O)[O-])C(=O)O

The same reaction in each source database:
- BiGG EX_leuasnasp_e (Exchange of LeuAsnAsp): Leucyl-Asparaginyl-Aspartate [model boundary] = Leucyl-Asparaginyl-Aspartate [extracellular]
